Wbp11 (MGI:MGI:1891823)
GO-CAM causal activity model. Organism: Mus musculus.

Annotated activities:
- Wbp11 acts causally upstream of or within RNA splicing [direct assay: PMID 14640981]
- Wbp11 has protein binding; input Ppp1cb [physical interaction: PMID 14640981]
- Wbp11 has protein binding; input Ppp1ca [physical interaction: PMID 14640981]
- Wbp11 has protein binding; input Ppp1cc [physical interaction: PMID 14640981]
- Wbp11 has protein phosphatase regulator activity [direct assay: PMID 14640981]
Other statements:
- Wbp11 (located in cytoplasm) [direct assay: PMID 14640981]
- Wbp11 (located in not nucleolus) [direct assay: PMID 14640981]
- Wbp11 (located in nuclear speck) [direct assay: PMID 14640981]
- Wbp11 (located in nucleus) [direct assay: PMID 14640981]